Pectin degradation in Escherichia coli O157:H7 (strain EC4115 / EHEC)

Class: Glycan metabolism

Sub-pathway: 2-dehydro-3-deoxy-D-gluconate from pectin
Step 4 of 5: 4-deoxy-L-threo-5-hexosulose-uronate ketol-isomerase, gene kduI (ECH74115_4112), UniProt B5Z4G1, EC 5.3.1.17
  5-dehydro-4-deoxy-D-glucuronate = 3-deoxy-D-glycero-2,5-hexodiulosonate [RHEA:23896]
  Cofactors: Zn(2+)
  Evidence for the pathway: by sequence model
